Pathway figure: Fermentative hydrogen production from agroindustrial lignocellulosic substrates
Paper: Fermentative hydrogen production from agroindustrial lignocellulosic substrates. Valeria Reginatto, et al. Braz J Microbiol. 2015 Jun;46(2):323-335. PMC4507523, Figure 1

Caption: . Schematic view of the major metabolic pathways that lead to the production of H2, CO2, and acetate from the carbohydrate components obtained from the hydrolysis of lignocellulosic materials. EMP, Embden-Meyerhoff-Parma; Fd, oxidized ferredoxin; FdH2, reduced ferredoxin; Hyd, hydrogenase; PFOR, pyruvate: ferredoxin oxyreductase; PP, pentose phosphate; XI, xylose isomerase; XK, xylulokinase. The dashed arrows indicate multisteps of a metabolic pathway.
